MNXR145342: 4-amino-4-deoxy-L-arabinotransferase (LPS lipid A modification, periplasmic face of membrane))

Reaction: all-trans-undecaprenyl phosphate (MNXM1371451) + 4-amino-4-deoxy-L-arabinose modified core oligosaccharide lipid A (MNXM735043) = Core oligosaccharide lipid A (MNXM47647) + Undecaprenyl phosphate-4-amino-4-deoxy-L-arabinose (MNXM90891)
Not balanced or not checked.
Compounds:
- all-trans-undecaprenyl phosphate (MNXM1371451; chebi:57654), C55H89O4P, charge -2, SMILES CC(C)=CCC/C(C)=C/CC/C(C)=C/CC/C(C)=C/CC/C(C)=C/CC/C(C)=C/CC/C(C)=C/CC/C(C)=C/CC/C(C)=C/CC/C(C)=C/CC/C(C)=C/COP(=O)([O-])[O-]
- 4-amino-4-deoxy-L-arabinose modified core oligosaccharide lipid A (MNXM735043; metacycM:CPD0-2293), C167H293N3O92P4, charge -8, SMILES CCCCCCCCCCCCCC(=O)O[C@H](CCCCCCCCCCC)CC(=O)O[C@@H]1[C@@H](NC(=O)C[C@@H](CCCCCCCCCCC)OC(=O)CCCCCCCCCCC)[C@H](OC[C@H]2O[C@H](OP(=O)([O-])[O-])[C@H](NC(=O)C[C@H](O)CCCCCCCCCCC)[C@@H](OC(=O)C[C@H](O)CCCCCCCCCCC)[C@@H]2O)O[C@H](CO[C@]2(C(=O)[O-])C[C@@H](O[C@]3(C(=O)[O-])C[C@@H](O)[C@@H](O)[C@@H]([C@H](O)CO)O3)[C@@H](O[C@H]3O[C@H]([C@@H](O)CO)[C@@H](OP(=O)([O-])[O-])[C@H](O[C@@H]4O[C@H]([C@H](O)CO[C@H]5O[C@H]([C@@H](O)CO)[C@@H](O)[C@H](O)[C@@H]5O)[C@@H](OP(=O)([O-])[O-])[C@H](O[C@H]5O[C@H](CO[C@H]6O[C@H](CO)[C@H](O)[C@H](O)[C@H]6O)[C@@H](O)[C@H](O[C@H]6O[C@H](CO)[C@@H](O)[C@H](O)[C@H]6O[C@H]6O[C@H](CO[C@H]7OC([C@@H](O)CO)[C@@H](O)[C@H](O)[C@@H]7O)[C@@H](O)[C@H](O)[C@H]6O)[C@H]5O)[C@@H]4O)[C@@H]3O)[C@@H]([C@H](O)CO)O2)[C@H]1OP(=O)([O-])O[C@H]1OC[C@H]([NH3+])[C@H](O)[C@H]1O
- Core oligosaccharide lipid A (MNXM47647; biggM:colipa), C176H307N2O100P4, charge -7, SMILES CCCCCCCCCCCCCC(=O)OC(CCCCCCCCCCC)CC(=O)OC1C(NC(=O)CC(CCCCCCCCCCC)OC(=O)CCCCCCCCCCC)C(OCC2OC(OP(=O)([O-])O)C(NC(=O)CC(O)CCCCCCCCCCC)C(OC(=O)CC(O)CCCCCCCCCCC)C2O)OC(COC2(C(=O)[O-])CC(OC3(C(=O)[O-])CC(OC4(C(=O)[O-])CC(O)C(O)C(C(O)CO)O4)C(OC4OC(C)C(O)C(O)C4O)C(C(O)CO)O3)C(OC3OC(C(O)CO)C(OP(=O)([O-])O)C(OC4OC(C(O)COC5OC(C(O)CO)C(O)C(O)C5O)C(OP(=O)([O-])O)C(OC5OC(COC6OC(CO)C(O)C(O)C6O)C(O)C(OC6OC(CO)C(O)C(O)C6OC6OC(COC7OC(C(O)CO)C(O)C(O)C7O)C(O)C(O)C6O)C5O)C4O)C3O)C(C(O)CO)O2)C1OP(=O)([O-])O
- Undecaprenyl phosphate-4-amino-4-deoxy-L-arabinose (MNXM90891; biggM:uLa4n), C60H100NO7P, charge 0, SMILES CC(C)=CCCC(C)=CCCC(C)=CCCC(C)=CCCC(C)=CCCC(C)=CCCC(C)=CCCC(C)=CCCC(C)=CCCC(C)=CCCC(C)=CCOP(=O)([O-])OC1OCC([NH3+])C(O)C1O

The same reaction in each source database:
- ModelSEED rxn08772 (4-amino-4-deoxy-L-arabinotransferase (LPS lipid A modification, periplasmic face of membrane)); 4-amino-4-deoxy-L-arabinotransferase (LPS lipid A modificationic face of membrane)); LA4NTpp): core oligosaccharide lipid A + undecaprenyl phosphate-4-amino-4-deoxy-L-arabinose = 2 H+ + Undecaprenylphosphate + 4-Amino-4-deoxy-L-arabinose modified core oligosaccharide lipid A
